Pathway: NAD(+) biosynthesis
Organism: Marinobacter nauticus (strain ATCC 700491 / DSM 11845 / VT8) (Marinobacter aquaeolei)

Class: Cofactor biosynthesis

Sub-pathway: deamido-NAD(+) from nicotinate D-ribonucleotide
Step 1 of 1: Probable nicotinate-nucleotide adenylyltransferase, gene nadD (Maqu_2416), UniProt A1U3C2, EC 2.7.7.18
  nicotinate beta-D-ribonucleotide + ATP + H(+) = deamido-NAD(+) + diphosphate [RHEA:22860]
  Evidence for the pathway: by sequence model

Sub-pathway: quinolinate from iminoaspartate
Step 1 of 1: Quinolinate synthase, gene nadA (Maqu_1696), UniProt A1U1B1, EC 2.5.1.72
  iminosuccinate + dihydroxyacetone phosphate => quinolinate + phosphate + 2 H2O + H(+) [RHEA:25888]
  Cofactors: [4Fe-4S] cluster
  Location: Cytoplasm
  Evidence for the pathway: by sequence model
